A KEGG ortholog group

Pathways:
  Virion - Bacteriophage lambda (map03258)

Functional classification:
  KEGG Orthology (KO) > Brite Hierarchies > Viral protein families > Viral proteins
  Viral proteins > dsDNA viruses (phages) > Escherichia phage

The ortholog described above: Enterobacteria phage major capsid protein
KEGG ortholog K26961
Symbol: E

References:
  Dokland T and Murialdo H. Structural transitions during maturation of bacteriophage lambda capsids. J Mol Biol 233:682-94 (1993) PMID:8411174
  Katsura I and Kobayashi H. Structure and inherent properties of the bacteriophage lambda head shell. VII. Molecular design of the form-determining major capsid protein. J Mol Biol 213:503-11 (1990) PMID:2141087
